A KEGG ortholog group

[Pathways]
Epithelial cell signaling in Helicobacter pylori infection (map05120)

[Modules]
Helicobacter pylori pathogenicity signature, cagA pathogenicity island (M00564)

The ortholog described above: cag pathogenicity island protein 1
KEGG ortholog K12086
Symbol: cag1
